MIBiG BGC0000382: lipstatin

Organism: Streptomyces toxytricini (NCBI taxon 67369)
Biosynthetic class: NRPS, Type I
Locus: KJ872771.1
Annotation: completeness unknown, quality questionable.

Compounds
- lipstatin: C29H49NO5, 491.3611 Da; SMILES CCCCCC[C@H]1[C@H](C[C@H](C\C=C/C\C=C/CCCCC)OC(=O)[C@H](CC(C)C)NC=O)OC1=O; bioactivity: inhibitor; database ids npatlas:NPA016962, pubchem:6438672

Assembly line
Module Unk01 on lstE (NRPS type1): adenylation selecting leucine

Genes, in cluster order
- lstA (AIT38298.1): LstA. predicted role: biosynthetic, additional; domains fabH
- lstB (AIT38299.1): LstB
- lstC (AIT38300.1): LstC. predicted role: biosynthetic, additional; domain order AMP-binding
- lstD (AIT38301.1): LstD. predicted role: biosynthetic, additional; domain order NAD_binding_4
- lstE (AIT38302.1): LstE. predicted role: biosynthetic; domain order AMP-binding - PP-binding
- lstF (AIT38303.1): LstF. predicted role: biosynthetic, additional
- AIT38304.1: hypothetical protein
- AIT38305.1: hypothetical protein. predicted role: regulatory
- AIT38306.1: hypothetical protein. predicted role: biosynthetic, additional
- AIT38307.1: hypothetical protein. predicted role: biosynthetic, additional; domain order Thioesterase
- AIT38308.1: hypothetical protein. predicted role: regulatory
- AIT38309.1: hypothetical protein. predicted role: biosynthetic, additional; domains RmlD_sub_bind
- AIT38310.1: hypothetical protein
- AIT38311.1: hypothetical protein

References: PMID 25239907